A KEGG ortholog group

## Functional classification
KEGG Orthology (KO) > Not Included in Pathway or Brite > Unclassified: metabolism > Enzymes with EC numbers
Enzymes > 2. Transferases > 2.4  Glycosyltransferases > 2.4.1  Hexosyltransferases > 2.4.1.384  this ortholog

This ortholog is NDP-glycosyltransferase.
KEGG ortholog K25230
Symbol: yjiC
EC: 2.4.1.384

## Genes in model organisms
Bacillus subtilis subsp. subtilis 168: yjiC

## Cross-references
COG: COG1819
CAZy: GT1

## References
Pandey RP et al. Assessing acceptor substrate promiscuity of YjiC-mediated glycosylation toward flavonoids. Carbohydr Res 393:26-31 (2014) PMID:24893262
